Regulon: IscR regulon
Organism: Clostridium botulinum A str. ATCC 3502
Source: RegPrecise 3
Regulator type: Transcription factor
Regulation mode: repressor
Size: 3 genes in 1 operons
Method: comparative genomics reconstruction; positions are relative to the first gene's start codon
Biological process: Iron-sulfur cluster biogenesis
Effector: Iron-sulfur cluster redox state
Regulator family: Rrf2
Regulator locus tag: CBO2570
Regulog: IscR - Clostridia-1

Regulated operons:
Operon iscR-iscS-iscU
  Sites: ATATTGTTGACAGGTTTAGTCTGATTTGC at -82 (score 4.8); ATAAATCATAGTAAAGTGGTCAACATTAA at -43 (score 6)
  iscR (CBO2569): Iron-sulfur cluster assembly transcription factor IscR
  iscS (CBO2568): Cysteine desulfurase (EC 2.8.1.7)
  iscU (CBO2567): Iron-sulfur cluster assembly scaffold protein IscU/NifU-like
